MNXR157363: Fatty Acid Beta Oxidation (C16:5->C16:4), Mitochondrial

Reaction: H(+) (MNXM1) + NADPH (MNXM738702) + (2E,4Z,7Z,10Z,13Z)-hexadecapentaenoyl-CoA (MNXM744731) = NADP(+) (MNXM5) + 3,7,10,13-Hexadecatetraenoyl Coenzyme A (MNXM744428)
Mass and charge balanced.
Compounds:
- H(+) (MNXM1; mnx:PROTON), H, charge 1, SMILES [H+]
- NADPH (MNXM738702; chebi:57783), C21H26N7O17P3, charge -4, SMILES NC(=O)C1=CN([C@@H]2O[C@H](COP(=O)([O-])OP(=O)([O-])OC[C@H]3O[C@@H](N4C=NC5=C4N=CN=C5N)[C@H](OP(=O)([O-])[O-])[C@@H]3O)[C@@H](O)[C@H]2O)C=CC1
- (2E,4Z,7Z,10Z,13Z)-hexadecapentaenoyl-CoA (MNXM744731; chebi:233790), C37H52N7O17P3S, charge -4, SMILES CC/C=C\C/C=C\C/C=C\C/C=C\C=C\C(=O)SCCNC(=O)CCNC(=O)[C@H](O)C(C)(C)COP(=O)([O-])OP(=O)([O-])OC[C@H]1O[C@@H](N2C=NC3=C2N=CN=C3N)[C@H](O)[C@@H]1OP(=O)([O-])[O-]
- NADP(+) (MNXM5; chebi:58349), C21H25N7O17P3, charge -3, SMILES NC(=O)C1=CC=C[N+]([C@@H]2O[C@H](COP(=O)([O-])OP(=O)([O-])OC[C@H]3O[C@@H](N4C=NC5=C4N=CN=C5N)[C@H](OP(=O)([O-])[O-])[C@@H]3O)[C@@H](O)[C@H]2O)=C1
- 3,7,10,13-Hexadecatetraenoyl Coenzyme A (MNXM744428; biggM:3hexdtetcoa), C37H54N7O17P3S, charge -4, SMILES CC/C=C\C/C=C\C/C=C\CC/C=C\CC(=O)SCCNC(=O)CCNC(=O)[C@H](O)C(C)(C)COP(=O)([O-])OP(=O)([O-])OC[C@H]1O[C@@H](N2C=NC3=C2N=CN=C3N)[C@H](O)[C@@H]1OP(=O)([O-])[O-]

The same reaction in each source database:
- BiGG FAOXC165C164m (Fatty Acid Beta Oxidation (C16:5->C16:4), Mitochondrial): Nicotinamide adenine dinucleotide phosphate + 3,7,10,13-Hexadecatetraenoyl Coenzyme A = H+ + Nicotinamide adenine dinucleotide phosphate - reduced + 2,4,7,10,13-Hexadecapentaenoyl Coenzyme A
- BiGG FAOXC165C164x (Fatty Acid Beta Oxidation (C16:5->C16:4), Peroxisomal): Nicotinamide adenine dinucleotide phosphate + 3,7,10,13-Hexadecatetraenoyl Coenzyme A = H+ + Nicotinamide adenine dinucleotide phosphate - reduced + 2,4,7,10,13-Hexadecapentaenoyl Coenzyme A
